MNXR193384: reaction in the MetaNetX namespace

Reaction: (16R)-ent-kauran-16,19-diol = 16alpha-hydroxy-ent-kaurene
Not balanced or not checked.
Compounds:
- (16R)-ent-kauran-16,19-diol (MNXM1132440; metacycM:CPD-23583), C20H34O2, charge 0, SMILES C[C@@]1(CO)CCC[C@]2(C)[C@@H]1CC[C@@]13C[C@@H](CC[C@H]12)[C@](C)(O)C3
- 16alpha-hydroxy-ent-kaurene (MNXM1132441; chebi:231830), C20H34O, charge 0, SMILES CC1(C)CCC[C@]2(C)[C@@H]1CC[C@@]13C[C@@H](CC[C@H]12)[C@](C)(O)C3

The same reaction in each source database:
- MetaCyc RXN-21749: (16R)-ent-kauran-16-ol => (16R)-ent-kauran-16,19-diol
